Curated chemical-gene interactions, Comparative Toxicogenomics Database
Organism: Sus scrofa

Interactions in context:
- the compound inhibits the reaction [Hydrogen Peroxide results in increased expression of HSPA5 protein] (PMID 20665602)
- the compound promotes the reaction [PLA2G1B protein results in increased expression of PTGS2 mRNA] (PMID 10706128)

Compound: Aspirin (MeSH D001241)
